Relations of Homo sapiens TBXT in Comparative Toxicogenomics Database, through Pathway Commons
This database curates links between chemicals and genes. Its gene-to-gene pairs are inferred by rule, often only because both genes are linked to the same chemical, so the cited papers may not show a direct effect.

TBXT is affected by 17beta-estradiol [PMID 27271280]; 4,4'-sulfonyldiphenol [PMID 31601247]; Arsenic [PMID 25304211]; CGP 52608 [PMID 28238834]; all-trans-retinoic acid [PMID 31600526]; arsenite(3-) [PMID 23974009]; benzo[a]pyrene [PMID 27901495, 30659931]; bisphenol A [PMID 27271280]; carbamazepine [PMID 25979313]; cisplatin [PMID 27392435]; folic acid [PMID 34742744]; lead(0) [PMID 37467947]; paracetamol [PMID 22230336]; raloxifene hydrochloride [PMID 16202921]; sodium arsenite [PMID 19615344, 28589171]; testosterone [PMID 33359661]; valproic acid [PMID 25979313, 26072468].
TBXT is in a complex with RORA.